psmd14 (ZFIN:ZDB-GENE-070410-56)
Organism: Danio rerio
Type: Gene Ontology causal activity model

Annotated activities:
- psmd14 acts causally upstream of or within response to yeast [PMID 23947337]